Sulfite reduction in Salmonella typhi

Class: Sulfur metabolism

Member: Anaerobic sulfite reductase subunit C, gene asrC (STY2796), UniProt P0A1Y3, EC 1.8.1.-
  hydrogen sulfide + 3 NAD(+) + 3 H2O = sulfite + 3 NADH + 4 H(+) [RHEA:55316]
  Cofactors: [4Fe-4S] cluster, siroheme
  Location: Cytoplasm
  Function: This enzyme catalyzes the hydrogen sulfide production from sulfite. It is strictly anaerobic. It is regulated by electron acceptors rather than by cysteine (By similarity).
